Ortholog: TRP channel auxiliary subunit, InaF family
KEGG ortholog K28809
Symbol: INAF, INAFM

[Genes in model organisms]
* Homo sapiens (human): INAFM2, INAFM1
* Drosophila melanogaster (fruit fly): inaF-C, inaF-A, inaF-B
* Rattus norvegicus (rat): Inafm1, Inafm2
